Deposition of Energy leads to Increase, Bone Remodeling
Key event relationship 2848, AOP-Wiki
Upstream event: Deposition of Energy
Downstream event: Increase, Bone Remodeling

Taxa (evidence): human (low), mouse (high), rat (moderate)
Life stages: Adult (high), Juvenile (high)
Sex: Male (high), Female (moderate), Unspecific (low)

Part of:
- Deposition of energy leading to occurrence of bone loss (AOP 482)

Description:
Bone and bone remodeling cells, like all other tissues and cells, are vulnerable to deposited energy, but with varying radiosensitivity. Ionizing radiation (IR) can indirectly disrupt bone remodeling by depositing energy into bone cells, including osteoblasts, osteoclasts, and osteocytes, resulting in ionization events that can lead to oxidative stress and loss of homeostasis in the bone microenvironment. Changes to bone remodeling cell homeostasis are expressed as a decrease in bone formation and an increase in bone resorption. Bone remodeling can be affected by variety of IR sources, including low linear energy transfer (LET) radiation, such as X-rays, gamma rays, and protons, and high LET radiation, such as heavy ions. These changes can be observed through dynamic bone histomorphometry measurements that quantify the destruction of the organic and inorganic bone matrix by osteoclasts and its replacement by osteoblasts (Dempster et al., 2013). As bone tissue is remodeled, shifts in the proportion of stronger, plate-like trabeculae to more brittle, rod-like trabeculae can be observed through changes to the structural model index (SMI) (Shahnazari et al., 2012).

Evidence collection:
The strategy for collating the evidence on radiation stressors to support the relationship is described in Kozbenko et al 2022. Briefly, a scoping review methodology was used to prioritize studies based on a population, exposure, outcome, endpoint statement.

Weight of evidence:
Overall weight of evidence: High

Biological plausibility:
Typically, bone remodeling regulates mineral homeostasis and adapts to everyday stresses by repairing or removing damaged bone to keep it structurally sound (Raggatt & Partridge, 2010). Deposition of energy can indirectly disrupt bone remodeling so that bone resorption and formation do not occur in coordination.
Radiation can cause an imbalance in physiological bone remodeling to favor bone resorption over formation. The activator of nuclear factor kappa B ligand (RANK-L) and Wnt pathways can be influenced by the deposition of energy, leading to increased resorption and decreased formation of bone, respectively (Tian et al., 2017). Irradiated osteocytes contribute to increased bone resorption through the release of osteoclastogenesis-stimulating molecules. Osteocyte apoptosis can also occur due to irradiation of bone, further contributing to increased activity of osteoclasts (Donaubauer et al., 2020). The outcome of these radiation-induced changes is an imbalance in bone remodeling, favoring bone resorption and diminishing bone formation (Donaubauer et al., 2020; Zhang et al., 2018).
In addition to the effects on bone remodeling cells, immune-mediated cytokine response in bone marrow is triggered by IR. IR has been shown to increase the expression of pro-osteoclastogenic proteins such as RANK-L in both mineralized and marrow tissue. Expression of pro-inflammatory and pro-osteoclastogenic factors, such as tumor necrosis factor (TNF), interleukin (IL)-6, and chemoattractant protein (MCP)-1 also induced by IR in bone marrow tissue leading to build-up of osteoclasts in the bone marrow which will stimulate maturation of osteoclasts (Donaubauer et al., 2020).

Empirical evidence:
The empirical data relevant to this KER provides support for the linkage between deposition of energy and bone remodeling. The empirical evidence supporting this KER is gathered from research utilizing in vivo models experimenting on radiation exposure and the resulting changes in the SMI, bone formation rate (BFR), mineral apposition rate (MAR) and mineralizing surface normalized to the bone surface (MS/BS). Radiation studies examined these endpoints using X-rays, gamma rays, and heavy ions (Alwood et al., 2010; Bandstra et al., 2008; Chandra et al., 2017; Chandra et al., 2014; Wright et al., 2015; Xu et al., 2014; Zhang et al., 2019).
Dose Concordance
Various studies measure the response of remodeling to a given dose of IR. Once energy is deposited into matter at all doses, follow-on downstream events are immediately initiated. Studies that analyzed the effects of a range of radiation doses on bone remodeling in the same model found that higher doses generally resulted in greater changes to bone remodeling, providing support for a dose-dependent relationship between the two KEs (Alwood et al., 2010; Bandstra et al., 2008; Zhai et al., 2019). Alwood et al. observed significant bone remodeling after exposure to 2 Gy of 56Fe heavy ions and no significant change after 0.5 Gy (Alwood et al., 2010). Zhai et al. observed a similar trend, as there was no significant change to MAR after exposure to 2 Gy of X-rays, but MAR decreased by 50% at 30 days after 3 fractions of 8 Gy (3 x 8 Gy) irradiation (Zhai et al., 2019). MS/BS tends to decrease linearly as the radiation dose increases. Relative to non-irradiated models, MS/BS was shown to decrease up to 80% after exposure to 2 or 8 Gy of X-ray or gamma radiation (Chandra et al., 2017; Kondo et al., 2010; Wright et al., 2015; Zhang et al., 2019). After exposure to high doses (4-16 Gy) of low LET X-rays, SMI increased up to 105.3% (Chandra et al., 2017; Chandra et al., 2014; Xu et al., 2014), while exposure to 2 Gy of high LET 56Fe ions resulted in a 194% increase in SMI (Alwood et al., 2010). Multiple studies measured changes to the BFR, showing attenuation up to 100% after 8 and 16 Gy and up to 33% after 2 Gy of X-rays (Chandra et al., 2017; Chandra et al., 2014; Wright et al., 2015; Zhang et al., 2019). However, some studies do not show significant changes to the BFR after irradiation but still show a loss of bone volume (Bandstra et al., 2008; Kondo et al., 2010), indicating that the imbalanced bone remodeling is due to increased osteoclast activity instead of decreased osteoblast activity (Kondo et al., 2010).
Time Concordance
Various studies show the response of bone remodeling to deposition of energy over time. When energy is deposited into biological models it immediately causes ionization events which directly lead to downstream events occurring at later time points. Remodeling was found increased after 1 week as well as 1 and 2 months after X-ray and 56Fe irradiation (Alwood et al., 2010; Chandra et al., 2017; Wright et al., 2015; Zhai et al., 2019; Zhang et al., 2019). The highest responses occurred after 1 month, although this could be attributed to the higher LET and dose used when remodeling was measured at this time. Due to the lack of studies on time response there are no trends identified in the changes of bone remodeling markers.
Essentiality
Essentiality is difficult to show with deposition of energy because it is a physical stressor and cannot be modified by chemicals. However, lead shielding used to protect the contralateral limbs of animals demonstrated higher bone remodeling in exposed limbs than contralateral limbs (Wright et al., 2015; Zhai et al., 2019). Wright et al. (2015) irradiated C57BI/6 mice with 2 Gy of X-rays and observed that BFR/BS decreased significantly in the irradiated limb, while the BFR/BS in the shielded contralateral limb decreased by a statistically negligible amount. Thirty days following irradiation of Sprague Dawley rats with 3 fractions of 8 Gy of X-rays, Zhai et al. (2019) observed that MAR in shielded contralateral limbs remained at levels similar to the control, while the irradiated limbs experienced a significant reduction in MAR.

Uncertainties and inconsistencies:
-
The BFR, MAR, and MS/BS are measures of bone formation, and therefore are used as endpoints of bone remodeling. However, studies do not directly measure bone resorption as the bone resorption rate cannot be directly measured by dynamic histomorphometry (Dempster et al., 2013). Instead, studies rely on determining the rate of bone resorption indirectly by observing changes to the BFR relative to changes in bone volume. Future work could be done to identify a direct tissue-level measure of the bone resorption rate.
-
The MAR of the proximal tibial metaphysis from mice irradiated with 2 Gy X-rays showed significant increase after 1 week as opposed to a decrease (Willey et al., 2010).
-
The SMI in the trabecular epiphysis of mice exposed to 4.4 cGy decreased significantly as opposed to an expected increase after ionizing irradiation (Karim and Judex, 2014)
-
The MAR in the periosteal, endosteal diaphysis and endosteal metaphysis of mice increased 1-8 weeks after irradiation of 5 Gy and 4x5Gy (Oest et al., 2015).

Known modulating factors:
Modulating Factors | Details | Effects on the KER | References
Drug | Sclerostin (Wnt antagonist) suppression | Chandra et al. (2017) studied the effects of sclerostin on bone remodeling. Sclerostin is a Wnt antagonist, and its expression in adults is primarily restricted to osteocytes. In this experiment, suppression of sclerostin was examined using a monoclonal antibody against sclerostin (Scl-Ab). Data collected from the experiment shows that Scl-Ab completely reverses the effects of radiation on bone tissue. Scl-Ab injections not only blocked any structural deterioration but also increased bone mass and improved bone quality in the irradiated area to the same levels as in a non-irradiated area with Scl-Ab treatment. | Chandra et al., 2017
Age | Old age | Lower estrogen at old age is thought to increase bone resorption, compounding with the effects of radiation. | Pacheco and Stock, 2013

Quantitative understanding:
The following are a few examples of quantitative understanding of the relationship. All data is statistically significant unless otherwise indicated.

Response-response relationship:
Dose Concordance
Reference | Experiment Description | Result
Wright et al., 2015 | In vivo. The right hindlimbs of 20-week-old male C57BL/6 mice were irradiated with 2 Gy of X-rays at a rate of 1.6 Gy/min. The bone formation rate normalized to the bone surface (BFR/BS), MS/BS, and MAR were measured 1 week post-irradiation. | Direct radiation with 2 Gy led to a 33% decrease in BFR/BS and a 20% decrease in MS/BS. MAR was decreased by 13% (non-significant).
Chandra et al., 2017 | In vivo. The distal metaphyseal region of right femurs of 8- to 10-week-old male mice were irradiated with 8 Gy of X-rays at a rate of 1.65 Gy/min. The SMI, MS, and BFR/BS were measured. | SMI was increased by 26% in irradiated group and MS was decreased by nearly 80% after radiation exposure. BFR/BS levels decreased 100% after irradiation.
Chandra et al., 2014 | In vivo. Three-month-old female rats were irradiated at the proximal metaphyseal region of the right tibiae with 16 Gy of X-rays, fractionated into two 8 Gy doses at a rate of 1.65 Gy/min. The SMI, MS/BS, MAR, and BFR/BS were measured. | IR exposure resulted in a 78% decrease in MS/BS and a 100% decrease in both BFR/BS and MAR, as well as a ~20% increase in SMI, at 28 days post-irradiation relative to non-irradiated controls.
Zhang et al., 2019 | In vivo. The experiments were performed on 4-week-old male C57BL/6J mice exposed to 2 Gy X-ray radiation at the mid-shaft of the left femur. MS/BS, MAR and BFR/BS were measured. | MS/BS was reduced by 21% in the irradiated group. There was a 22% decrease in BFR/BS in the irradiated group. No changes in MAR, BFR/BS and MS/BS were significant.
Bandstra et al., 2008 | In vivo. 58-days old female C57BL/6J mice were exposed to whole-body 0, 0.5,1, or 2 Gy proton radiation of 250 MeV protons at a rate of 0.7 Gy/min. Endosteal BFR (Ec.BFR) was assessed. | Ec.BFR decreased by 19%, 27%, and 21% after 0.5, 1, and 2 Gy, respectively. However, the changes in BFR were not significant.
Xu et al., 2014 | In vivo. 8-week-old male Wistar rats were exposed to whole-body 4 Gy X-ray radiation. SMI was measured in the proximal tibia. | SMI was increased in the irradiated group by 105.3% after 4 Gy of X-ray exposure.
Alwood et al., 2010 | In vivo. 4-month-old, adult, male, C57BL/6 mice were exposed to irradiation with 0.5 Gy and 2 Gy of 1 GeV/nucleon 56Fe heavy ions. SMI was measured in the mineralized cancellous bone tissue of the fourth lumbar vertebrae. | SMI was increased by 194% and 31% (non-significant) after exposure to 2 Gy and 0.5 Gy radiation, respectively.
Hui et al., 2014 | In vivo. 20-week-old adult female mice were exposed to a single 16 Gy dose of X-rays to the hindlimbs. The MAR of the distal femurs of irradiated mice was measured. | Compared to non-irradiated controls, irradiation resulted in a 16% decrease per day in MAR at 12-29 days after 16 Gy irradiation.
Kondo et al., 2010 | In vivo. 17-week-old C57BL/6J mice were exposed to whole-body 1 or 2 Gy 137Cs gamma radiation. Bone remodeling markers such as BFR, MAR, and MS/BS were measured in the proximal tibiae. | Compared to sham-radiated controls, 2 Gy irradiation resulted in a 7% decrease in MS/BS. Changes to BFR and MAR were non-significant.
Zhai et al., 2019 | In vivo. 6-week-old male Sprague-Dawley rats were exposed at the left hindlimb to either one single dose of 2 Gy X-ray radiation or fractioned irradiation (3 x 8 Gy) at a dose rate of 185.5 cGy/min. MAR was determined in the irradiated tibia. | MAR did not differ significantly in the 2 Gy irradiated group after 30 and 60 days. MAR was decreased by >50% after 30 days and by 31% (non-significant) after 60 days in the 3 x 8 Gy group.

Time scale:
Time Concordance
Reference | Experiment Description | Result
Wright et al., 2015 | In vivo. The right hindlimbs of 20-week-old male C57BL/6 mice were irradiated with 2 Gy of X-rays at a rate of 1.6 Gy/min. BFR/BS, MS/BS, and MAR were measured after 1 week. | Direct radiation with 2 Gy led to a 33% decrease in BFR/BS and a 20% decrease in MS/BS after 1 week. MAR was decreased by 13% (non-significant), also after 1 week.
Chandra et al., 2017 | In vivo. The distal metaphyseal region of right femurs of 8- to 10-week-old male mice were irradiated with 8 Gy of X-rays at a rate of 1.65 Gy/min. The SMI, MS, and BFR/BS were measured. | SMI was increased by 26% in the 8 Gy irradiated group and MS was decreased by nearly 80% 4 weeks after radiation exposure. BFR/BS was completely attenuated 4 weeks after irradiation (100% decrease).
Chandra et al., 2014 | In vivo. Three-month-old female rats were irradiated at the proximal metaphyseal region of the right tibiae with 16 Gy of X-rays, fractionated into two 8 Gy doses at a rate of 1.65 Gy/min. The SMI, MS/BS, MAR, and BFR/BS were measured. | After 28 days post-irradiation, IR exposure resulted in a 78% decrease in MS/BS and a 100% decrease in both BFR/BS and MAR, as well as a ~20% increase in SMI.
Zhang et al., 2019 | In vivo. The experiments were performed on 4-week-old male C57BL/6J mice exposed to 2 Gy X-ray radiation at the mid-shaft of the left femur. MS/BS, MAR and BFR/BS were measured. | MS/BS was reduced by 21% 28 days post-irradiation. There was a 22% decrease in BFR/BS 28 days post-irradiation. No changes in MAR, BFR/BS and MS/BS were significant.
Alwood et al., 2010 | In vivo. 4-month-old, adult, male, C57BL/6 mice were exposed to irradiation with 0.5 Gy and 2 Gy of 1 GeV/nucleon 56Fe heavy ions. SMI was measured in the mineralized cancellous bone tissue of the fourth lumbar vertebrae. | SMI was increased by 194% and 31% (non-significant) after exposure to 2 Gy (after 31 days) and 0.5 Gy (after 28 days) radiation, respectively.
Zhai et al., 2019 | In vivo. 6-week-old male Sprague-Dawley rats were exposed at the left hindlimb to either one single dose of 2 Gy X-ray radiation or fractioned irradiation (3 x 8 Gy) at a dose rate of 185.5 cGy/min. MAR was determined in the irradiated tibia. | MAR did not differ significantly in the 2 Gy irradiated group after 30 and 60 days. MAR was decreased by >50% after 30 days and by 31% (non-significant) after 60 days in the 3 x 8 Gy group.

Feedback loops:
Not Identified

Taxonomic applicability:
Supporting evidence for this relationship has been demonstrated in vivo for mice and rats, with considerable evidence for mice. The relationship has been demonstrated in vivo for both males and females, with considerable evidence for males. In vivo evidence is derived from preadolescents, adolescents, and adults, with strong evidence for adolescents and adults.

References:
Alwood, J. S. et al. (2010), "Heavy ion irradiation and unloading effects on mouse lumbar vertebral microarchitecture, mechanical properties and tissue stresses", Bone, Vol. 47/2, Elsevier B.V., https://doi.org/10.1016/j.bone.2010.05.004.
Bandstra, E. R. et al. (2008), "Long-term dose response of trabecular bone in mice to proton radiation", Radiation Research, Vol. 169/6, BioOne, https://doi.org/10.1667/RR1310.1.
Chandra, A. et al. (2017), "Suppression of Sclerostin Alleviates Radiation-Induced Bone Loss by Protecting Bone-Forming Cells and Their Progenitors Through Distinct Mechanisms", Journal of Bone and Mineral Research, Vol. 32/2, Wiley, https://doi.org/10.1002/jbmr.2996.
Chandra, A. et al. (2014), "PTH1-34 Alleviates Radiotherapy-induced Local Bone Loss by Improving Osteoblast and Osteocyte Survival", Bone, Vol. 67/1, Elsevier, https://doi.org/10.1016/j.bone.2014.06.030
Dempster, D. W. et al. (2013), “Standardized Nomenclature, Symbols, and Units for Bone Histomorphometry: A 2012 Update of the Report of the ASBMR Histomorphometry Nomenclature Committee”, Journal of Bone and Mineral Research, Vol. 28, Wiley, https://doi.org/10.1002/jbmr.1805.
Donaubauer, A. J. et al. (2020), "The influence of radiation on bone and bone cells—differential effects on osteoclasts and osteoblasts", International Journal of Molecular Sciences, Vol. 21/17, MDPI, Basel, https://doi.org/10.3390/ijms21176377.
Frost H. M. (1966), “Bone dynamics in metabolic bone disease” The Journal of bone and joint surgery. American volume, 48(6), 1192–1203.
Hui, S. K. et al. (2014), "The Influence of Therapeutic Radiation on the Patterns of Bone Remodeling in Ovary-Intact and Ovariectomized Mice", Bone, Vol. 23/1, Nature, https://doi.org/10.1007/s00223-012-9688-0
Karim, L. and Judex, S. (2014), “Low level irradiation in mice can lead to enhanced trabecular bone morphology”, Journal of bone and mineral metabolism, Vol. 32/5, 476–483. https://doi.org/10.1007/s00774-013-0518-x
Kondo, et al. (2010), “Oxidative stress and gamma radiation-induced cancellous bone loss with musculoskeletal disuse”, Journal of applied physiology, Vol. 108/1, American Physiological Society, https://doi.org/10.1152/japplphysiol.00294.2009
Oest, M. E. et al. (2015), “Long-term loss of osteoclasts and unopposed cortical mineral apposition following limited field irradiation”, Journal of orthopaedic research : official publication of the Orthopaedic Research Society, Vol. 33/3, 334–342. https://doi.org/10.1002/jor.22761
Pacheco, R. and H. Stock (2013), “Effects of radiation on bone”, Current osteoporosis reports, Vol. 11/4, Nature, https://doi.org/10.1007/s11914-013-0174-z
Raggatt, L. J., and Partridge, N. C. (2010), “Cellular and molecular mechanisms of bone remodeling”, The Journal of biological chemistry, Vol. 285/33, https://doi.org/10.1074/jbc.R109.041087.
Shahnazari, M. et al. (2012), "Simulated spaceflight produces a rapid and sustained loss of osteoprogenitors and an acute but transitory rise of osteoclast precursors in two genetic strains of mice", American Journal of Physiology - Endocrinology and Metabolism, Vol. 303/11, American Physiological Society, https://doi.org/10.1152/ajpendo.00330.2012.
Tian, Y. et al. (2017), "The impact of oxidative stress on the bone system in response to the space special environment", International Journal of Molecular Sciences, Vol. 18/10, MDPI, Basel, https://doi.org/10.3390/ijms18102132
Willey, J. S., Livingston, E. W., Robbins, M. E., Bourland, J. D., Tirado-Lee, L., Smith-Sielicki, H., & Bateman, T. A. (2010). Risedronate prevents early radiation-induced osteoporosis in mice at multiple skeletal locations. Bone, 46(1), 101–111. https://doi.org/10.1016/j.bone.2009.09.002
Willey, J. S. et al. (2011), "Ionizing Radiation and Bone Loss: Space Exploration and Clinical Therapy Applications", Clinical Reviews in Bone and Mineral Metabolism, Vol. 9, Nature, https://doi.org/10.1007/s12018-011-9092-8.
Wright, L. E. et al. (2015), "Single-Limb Irradiation Induces Local and Systemic Bone Loss in a Murine Model", Journal of Bone and Mineral Research, Vol. 30, American Society for Bone and Mineral Research, Washington, https://doi.org/10.1002/jbmr.2458.
Xu, D., et al. (2014), “The combined effects of X-ray radiation and hindlimb suspension on bone loss”, Journal of radiation research, Vol. 55/4, Oxford University Press, Oxford, https://doi.org/10.1093/jrr/rru014
Zhai, et al. (2019), “Influence of radiation exposure pattern on the bone injury and osteoclastogenesis in a rat model”, International journal of molecular medicine, Vol. 44/6, Spanditos Publications, https://doi.org/10.3892/ijmm.2019.4369
Zhang, J. et al. (2019), "Lowering iron level protects against bone loss in focally irradiated and contralateral femurs through distinct mechanisms", Bone, Vol. 120, Elsevier, https://doi.org/10.1016/j.bone.2018.10.005.
Zhang, J., et al. (2018), “Therapeutic ionizing radiation induced bone loss: a review of in vivo and in vitro findings”, Connective tissue research, Vol. 59/6, Informa, London, https://doi.org/10.1080/03008207.2018.1439482